MNXR176478: RXN-12657.c

Reaction: (4S)-4-(5,5-dimethylcyclohex-1-en-1-yl)cyclohex-1-ene-1-carbaldehyde + NADP(+) + 2 H2O = [(4S)-4-(5,5-dimethylcyclohex-1-en-1-yl)-cyclohex-1-en-1-yl]methanol + H(+) + O2 + NADPH
Mass and charge balanced.
Compounds:
- (4S)-4-(5,5-dimethylcyclohex-1-en-1-yl)cyclohex-1-ene-1-carbaldehyde (MNXM10158; chebi:141851), C15H22O, charge 0, SMILES CC1(C)CCC=C([C@@H]2CC=C(C=O)CC2)C1
- NADP(+) (MNXM5; chebi:58349), C21H25N7O17P3, charge -3, SMILES NC(=O)C1=CC=C[N+]([C@@H]2O[C@H](COP(=O)([O-])OP(=O)([O-])OC[C@H]3O[C@@H](N4C=NC5=C4N=CN=C5N)[C@H](OP(=O)([O-])[O-])[C@@H]3O)[C@@H](O)[C@H]2O)=C1
- H2O (WATER; mnx:WATER), H2O, charge 0, SMILES [H]O[H]
- [(4S)-4-(5,5-dimethylcyclohex-1-en-1-yl)-cyclohex-1-en-1-yl]methanol (MNXM10484; chebi:141850), C15H24O, charge 0, SMILES CC1(C)CCC=C([C@@H]2CC=C(CO)CC2)C1
- H(+) (MNXM1; mnx:PROTON), H, charge 1, SMILES [H+]
- O2 (MNXM735438; chebi:15379), O2, charge 0, SMILES O=O
- NADPH (MNXM738702; chebi:57783), C21H26N7O17P3, charge -4, SMILES NC(=O)C1=CN([C@@H]2O[C@H](COP(=O)([O-])OP(=O)([O-])OC[C@H]3O[C@@H](N4C=NC5=C4N=CN=C5N)[C@H](OP(=O)([O-])[O-])[C@@H]3O)[C@@H](O)[C@H]2O)C=CC1
EC numbers: 1.14.13.-

The same reaction in each source database:
- ModelSEED rxn23085 (RXN-12657.c): NADPH + O2 + H+ + [4-(5,5-dimethylcyclohex-1-en-1-yl)-cyclohex-1-en-1-yl] methanol = 2 H2O + NADP + 4-(5,5-dimethylcyclohex-1-en-1-yl)cyclohex-1-ene-1-carbaldehyde
